# Bifunctional phosphonoacetaldehyde hydrolase/aminoethylphosphonate transaminase (gene PHNXW, UniProt Q183T0, HMDBP14036)

Organism: Clostridioides difficile 630
EC: 3.11.1.1, 2.6.1.37
Specific function: Involved in phosphonate degradation.
Domains: Aminotran_5 (PF00266), HAD_2 (PF13419)

## Pathways
Microbial metabolism in diverse environments (map01120); Phosphonate and phosphinate metabolism (map00440)

## Associated metabolites
phosphonoacetaldehyde

## Gene Ontology
Biological process: organic phosphonate catabolic process
Molecular function: magnesium ion binding; 2-aminoethylphosphonate-pyruvate transaminase activity; phosphonoacetaldehyde hydrolase activity

## References
PMID 16804543